putrescine/spermidine ABC transporter

Organism: Escherichia coli K-12

Subunits:
Spermidine/putrescine import ATP-binding protein PotA (potA, UniProt P69874), EC 3.6.3.31. Part of the ABC transporter complex PotABCD involved in spermidine/putrescine import. Responsible for energy coupling to the transport system.
Spermidine/putrescine transport system permease protein potB (potB, UniProt P0AFK4). Involved in transporter activity. Required for the activity of the bacterial periplasmic transport system of putrescine and spermidine.
Spermidine/putrescine transport system permease protein potC (potC, UniProt P0AFK6). Involved in transporter activity. Required for the activity of the bacterial periplasmic transport system of putrescine and spermidine.
Spermidine/putrescine-binding periplasmic protein (potD, UniProt P0AFK9). Involved in transporter activity. Required for the activity of the bacterial periplasmic transport system of putrescine and spermidine. Polyamine binding protein.

Transport:
Putrescine: Periplasmic Space => Cytosol (Active); transporter in Inner Membrane
Spermidine: Periplasmic Space => Cytosol (Active); transporter in Inner Membrane
Adenosine triphosphate [Cytosol] + Water [Cytosol] => Adenosine diphosphate [Cytosol] + Phosphate [Cytosol] + Hydrogen Ion [Cytosol]; enzyme in Inner Membrane